CELF2 is the upstream regulation factor of MAPK signalling pathway, PI3K/AKT signalling pathway, autophagy and ERAD pathway, which can promote cancer cell ferroptosis through these pathways
Role of CELF2 in ferroptosis: Potential targets for cancer therapy (Review). Jiahao Li, et al. Int J Mol Med. 2023 Oct;52(4). PMC10500222, F6

CELF2 is the upstream regulation factor of MAPK signalling pathway, PI3K/AKT signalling pathway, autophagy and ERAD pathway, which can promote cancer cell ferroptosis through these pathways. CELF2, CUGBP, ELAV-like family number 2; ERAD, endoplasmic-reticulum-associated protein degradation; NFATc1, nuclear factor of activated T-cell c1; FAM198B, family with sequence similarity 198, member B; ATG, autophagy related gene; PTEN, phosphatase and tensin homolog; PIP2, phosphatidylinositol-3,4-bisphosphate; PIP3, phosphatidylinositol 3,4,5-triphosphate

Possible Homo sapiens genes, matched automatically to the figure's text: ATG5, NFATC1, CELF2, PTEN, PREX2
